# pre-mRNA-splicing factor SYF2
KEGG ortholog K12868
Symbol: SYF2

[Pathways]
  Spliceosome (map03040)

[Functional classification]
  KEGG Orthology (KO) > Brite Hierarchies > Protein families: genetic information processing > Spliceosome
  Spliceosome > Complex B > Other components > Prp19-related factors
  Spliceosome > Complex C > Other components > Prp19-related factors

[Genes in model organisms]
  Homo sapiens (human): SYF2
  Mus musculus (house mouse): Syf2
  Drosophila melanogaster (fruit fly): CG12343
  Caenorhabditis elegans (nematode): syf-2
  Saccharomyces cerevisiae (budding yeast): SYF2
  Arabidopsis thaliana (thale cress): AT2G16860
  Rattus norvegicus (rat): Syf2
  Danio rerio (zebrafish): syf2
  Schizosaccharomyces pombe (fission yeast): syf2
  Oryza sativa japonica (Japanese rice): 4342038

[References]
  Dahan O and Kupiec M. Mutations in genes of Saccharomyces cerevisiae encoding pre-mRNA splicing factors cause cell cycle arrest through activation of the spindle checkpoint. Nucleic Acids Res 30:4361-70 (2002) PMID:12384582
